beta-alanine biosynthesis II (MetaCyc pathway; reactions matched in BKMS-react)

- 3-hydroxypropionate dehydrogenase (NADP+) (EC 1.1.1.298) [Escherichia coli K-12 rutE, ydfG]; 3-hydroxyisobutyrate dehydrogenase (EC 1.1.1.31) [Homo sapiens HIBADH; Mus musculus Hibadh; Arabidopsis thaliana At4g29120, At1g71170, At1g71180, At4g20930]; 3-hydroxypropionate dehydrogenase (EC 1.1.1.59); 2-hydroxy-3-oxopropionate reductase (EC 1.1.1.60) [Escherichia coli K-12 garR, glxR]: 3-hydroxypropanoate + NAD+ = 3-oxopropanoate + NADH + H+
   note: natural substrates
   ids: KEGG R01608; MetaCyc 3-HYDROXYPROPIONATE-DEHYDROGENASE-RXN; SABIO-RK 1753; BRENDA BR29322
- putrescine-pyruvate transaminase (EC 2.6.1.113); beta-alanine—2-oxoglutarate transaminase (EC 2.6.1.120); beta-alanine-pyruvate transaminase (EC 2.6.1.18) [Homo sapiens AGXT2; Mus musculus Agxt2]; alanine transaminase (EC 2.6.1.2) [Homo sapiens GPT, GPT2; Mus musculus Gpt, Gpt2; Saccharomyces cerevisiae S288C ALT1; Escherichia coli K-12 alaA, alaC; Arabidopsis thaliana ALAAT1, ALAAT2, GGAT1, GGAT2]; (R)-3-amino-2-methylpropionate-pyruvate transaminase (EC 2.6.1.40) [Homo sapiens AGXT2; Mus musculus Agxt2]; taurine-pyruvate aminotransferase (EC 2.6.1.77): L-alanine + 3-oxopropanoate = pyruvate + beta-alanine
   note: natural substrates
   ids: KEGG R00907; MetaCyc 2.6.1.18-RXN; BRENDA BR47385
-  (EC 4.2.1); 3-hydroxypropionyl-CoA dehydratase (EC 4.2.1.116); enoyl-CoA hydratase (EC 4.2.1.17) [Homo sapiens HADHA, ECHS1, EHHADH; Mus musculus Hadha, Echs1, Ehhadh; Escherichia coli K-12 fadB, fadJ, paaF; Arabidopsis thaliana AIM1, ECHIA, At4g16800, MFP2; Bacillus subtilis subsp. subtilis str. 168 fadB]: 3-hydroxypropanoyl-CoA = acryloyl-CoA + H2O
   note: natural substrates
   ids: KEGG R03045; MetaCyc RXN-6383; SABIO-RK 2892; BRENDA BR49125
- acetate-CoA ligase (EC 6.2.1.1) [Homo sapiens ACSS1, ACSS2, ACSS3, DIP2A; Mus musculus Acss1, Acss2, Acss3, Dip2a; Saccharomyces cerevisiae S288C ACS1, ACS2; Escherichia coli K-12 acs; Arabidopsis thaliana ACS, AAE7; Bacillus subtilis subsp. subtilis str. 168 acsA]; propionate-CoA ligase (EC 6.2.1.17) [Homo sapiens ACSS1, ACSS2, ACSM3, ACSS3; Mus musculus Acss1, Acss2, Acsm3, Acss3; Escherichia coli K-12 prpE]; medium-chain acyl-CoA ligase (EC 6.2.1.2) [Homo sapiens ACSM2A, ACSM2B, ACSF2, ACSL3, ACSL6, ACSM1, ACSM3, ACSM4, ACSM5, ACSM6; Mus musculus Acsf2, Acsl3, Acsl6, Acsm1, Acsm2, Acsm3, Acsm4, Acsm5; Arabidopsis thaliana AAE11, AAE7]; phenylacetate-CoA ligase (EC 6.2.1.30) [Escherichia coli K-12 paaK]; 3-hydroxypropionyl-CoA synthase (EC 6.2.1.36); 3-(methylthio)propionyl-CoA ligase (EC 6.2.1.44): ATP + propanoate + CoA = AMP + diphosphate + propanoyl-CoA
   note: two-step reaction (see R01354+R00926); natural substrates
   ids: KEGG R00925; MetaCyc PROPIONATE--COA-LIGASE-RXN; SABIO-RK 1245; BRENDA BR68
- 3-hydroxyisobutyryl-CoA hydrolase (EC 3.1.2.4) [Homo sapiens HIBCH; Mus musculus Hibch; Saccharomyces cerevisiae S288C EHD3; Arabidopsis thaliana CHY1, At2g30650, At2g30660]: 3-hydroxypropionyl-CoA + H2O = CoA + 3-hydroxypropionate
   note: natural substrates
   ids: KEGG R03158; MetaCyc RXN-6384; SABIO-RK 2990; BRENDA BS446056
- short-chain acyl-CoA dehydrogenase (EC 1.3.8.1) [Homo sapiens ACADS, ACADSB, IVD; Mus musculus Acads, Acadsb, Ivd]: propanoyl-CoA + oxidized electron-transfer flavoprotein + H+ = acryloyl-CoA + reduced electron-transfer flavoprotein
   note: natural substrates, generic, protein
   ids: MetaCyc PROPCOASYN-RXN
Gene names in square brackets are Swiss-Prot proteins with that EC number.